Drug: Physostigmine sulfate (USP)
KEGG drug D03826
Also called: Eserine sulfate (TN)

[Properties]
  Formula: (C15H21N3O2)2. H2SO4
  Exact mass: 648.2941
  Mol weight: 648.77

[Efficacy]
  Acetylcholinesterase inhibitor (ophthalmic)

[Targets]
  ACHE

[Pathways of the targets]
  Cholinergic synapse (hsa04725)

[Class]
  Neuropsychiatric agent
  DG01595  Cholinesterase inhibitor
  DG01593  Acetylcholinesterase inhibitor
  Ophthalmic agent
  DG03201  Intraocular pressure lowering agent

[Classification]
  Anatomical Therapeutic Chemical (ATC) classification > S SENSORY ORGANS > S01 OPHTHALMOLOGICALS > S01E ANTIGLAUCOMA PREPARATIONS AND MIOTICS > S01EB Parasympathomimetics > S01EB05 Physostigmine
  Anatomical Therapeutic Chemical (ATC) classification > V VARIOUS > V03 ALL OTHER THERAPEUTIC PRODUCTS > V03A ALL OTHER THERAPEUTIC PRODUCTS > V03AB Antidotes > V03AB19 Physostigmine
  Drug groups > Neuropsychiatric agent > DG01595  Cholinesterase inhibitor > DG01593  Acetylcholinesterase inhibitor > DG01132  Physostigmine
  Drug groups > Ophthalmic agent > DG03201  Intraocular pressure lowering agent > DG01132  Physostigmine
  Target-based classification of drugs > Enzymes > Hydrolases (EC3) > Carboxylic-ester hydrolases > ACHE

[Comment]
  Reversible cholinesterase inhibitor
  ATC code: S01EB05 V03AB19
  Chemical structure group: DG01132

[Cross-references]
  CAS: 64-47-1
  PubChem: 17397912
  LigandBox: D03826
  NIKKAJI: J252.884C
